EC 1.7.1.3: nitrate reductase (NADPH)

Other names: assimilatory NADPH-nitrate reductase; assimilatory nitrate reductase; assimilatory reduced nicotinamide adenine dinucleotide phosphate-nitrate reductase; NADPH:nitrate oxidoreductase; NADPH:nitrate reductase; NADPH-nitrate reductase; nitrate reductase (NADPH2); triphosphopyridine nucleotide-nitrate reductase
Class: Oxidoreductases (EC 1.-.-.-) > Acting on other nitrogenous compounds as donors (EC 1.7.-.-) > With NAD(+) or NADP(+) as acceptor (EC 1.7.1.-)
Reaction catalysed:
- nitrite + NADP(+) + H2O = nitrate + NADPH + H(+)
Rhea reactions: nitrite + NADP(+) + H2O = nitrate + NADPH + H(+) (RHEA:19061)
Comments:
- Formerly EC 1.6.6.3 and EC 1.7.99.4.
Cofactors recorded on its proteins: FAD (9), heme (9), Mo-molybdopterin (9)
Pathways recorded on its proteins:
- Nitrogen metabolism; nitrate reduction (assimilation) (2)

Swiss-Prot proteins (9 in 9 organisms):
- Aspergillus nidulans (strain FGSC A4 / ATCC 38163 / CBS 112.46 / NRRL 194 / M139) (Emericella nidulans): niaD (P22945)
- Aspergillus niger: niaD (P36858)
- Beauveria bassiana (White muscardine disease fungus) (Tritirachium shiotae): NIA (P43100)
- Fusarium oxysporum (Fusarium vascular wilt): NIA (P39863)
- Leptosphaeria maculans (Blackleg fungus) (Phoma lingam): NIAD (P36842)
- Mycosarcoma maydis (Corn smut fungus) (Ustilago maydis): NAR1 (Q05531)
- Neurospora crassa (strain ATCC 24698 / 74-OR23-1A / CBS 708.71 / DSM 1257 / FGSC 987): nit-3 (P08619)
- Phytophthora infestans (Potato late blight agent) (Botrytis infestans): NIAA (P39864)
- Pichia angusta (Yeast) (Hansenula polymorpha): YNR1 (P49050)
